# WRKY transcription factor 25
KEGG ortholog K13423
Symbol: WRKY25

## Pathways
* MAPK signaling pathway - plant (map04016)
* Plant-pathogen interaction (map04626)

## Functional classification
* KEGG Orthology (KO) > Brite Hierarchies > Protein families: genetic information processing > Transcription factors
* Transcription factors > Eukaryotic type > Other transcription factors > WRKY

## Genes in model organisms
* Arabidopsis thaliana (thale cress): WRKY25

## References
* Eulgem T et al. The WRKY superfamily of plant transcription factors. Trends Plant Sci 5:199-206 (2000) doi:10.1016/S1360-1385(00)01600-9
* Li S et al. Functional analysis of an Arabidopsis transcription factor WRKY25 in heat stress. Plant Cell Rep 28:683-93 (2009) doi:10.1007/s00299-008-0666-y
